MNXR161275: Phospholipid: diacylglycerol acyltransferase (16:1(9Z)/20:5(5Z,8Z,11Z,14Z,17Z)/20:5(5Z,8Z,11Z,14Z,17Z))

Reaction: 1,2-Diacyl-sn-glycerol(16:1(9Z)/20:5(5Z,8Z,11Z,14Z,17Z)) + Phosphatidylethanolamine(14:0/20:5(5Z,8Z,11Z,14Z,17Z)) = Triacylglycerol (16:1(9Z)/20:5(5Z,8Z,11Z,14Z,17Z)/20:5(5Z,8Z,11Z,14Z,17Z)) + 1-tetradecanoyl-sn-glycero-3-phosphoethanolamine
Not balanced or not checked.
Compounds:
- 1,2-Diacyl-sn-glycerol(16:1(9Z)/20:5(5Z,8Z,11Z,14Z,17Z)) (MNXM1091529; biggM:12dgr1619Z205n3)
- Phosphatidylethanolamine(14:0/20:5(5Z,8Z,11Z,14Z,17Z)) (MNXM1093843; biggM:pe140205n3)
- Triacylglycerol (16:1(9Z)/20:5(5Z,8Z,11Z,14Z,17Z)/20:5(5Z,8Z,11Z,14Z,17Z)) (MNXM1094210; biggM:tag1619Z205n3205n3)
- 1-tetradecanoyl-sn-glycero-3-phosphoethanolamine (MNXM1369092; chebi:84299), C19H40NO7P, charge 0, SMILES CCCCCCCCCCCCCC(=O)OC[C@@H](O)COP(=O)([O-])OCC[NH3+]

The same reaction in each source database:
- BiGG PLDAGAT_HDE_EPA_EPA_PE_9_c (Phospholipid: diacylglycerol acyltransferase (16:1(9Z)/20:5(5Z,8Z,11Z,14Z,17Z)/20:5(5Z,8Z,11Z,14Z,17Z))): 1-Acyl-sn-glycero-3-phosphoethanolamine (n-C14:0) + Triacylglycerol (16:1(9Z)/20:5(5Z,8Z,11Z,14Z,17Z)/20:5(5Z,8Z,11Z,14Z,17Z)) = 1,2-Diacyl-sn-glycerol(16:1(9Z)/20:5(5Z,8Z,11Z,14Z,17Z)) + Phosphatidylethanolamine(14:0/20:5(5Z,8Z,11Z,14Z,17Z))
